# TPI1 (triosephosphate isomerase 1)

Organism: Homo sapiens
Source: PhosphoSitePlus regulatory sites

Modified sites with a known effect (2):
- S21 phosphorylation: KMNGRKQsLGELIGT | domain TIM | function: molecular association, regulation | process: carcinogenesis, inhibited | protein binding: TPI1 (disrupted) | PMID 36715544
- S58 phosphorylation: KMNGRKQsLGELIGT | domain TIM | function: enzymatic activity, induced | process: carcinogenesis, induced; cell motility, induced; cell growth, induced | PMID 34936872

Protein type: Carbohydrate Metabolism - fructose and mannose; Carbohydrate Metabolism - glycolysis and gluconeogenesis; Carbohydrate Metabolism - inositol phosphate; EC 5.3.1.1; Isomerase
UniProt: P60174-3
